Caption: Incretin-induced cAMP signaling in the pancreatic β-cell. Incretins interact with G protein–coupled receptors at the cell membrane to stimulate production of cAMP from ATP. Subsequently, cAMP is thought to signal via PKA-dependent or PKA-independent pathways. The PKA-dependent pathway (left side of the figure) results in the phosphorylation of proteins such as Snapin, which activate the exocytosis machinery to cause fusion of insulin granules from a readily releasable pool. The PKA-independent pathway (right side of the figure) involves interactions between Epac2 and Rap1, which regulate the size of the readily releasable pool of insulin granules. The figure emphasizes the involvement of the PKA-dependent pathway in the stimulation of insulin release, as reflected by the studies of Kaihara et al. The figure also shows the potential interactions between the two major cAMP-signaling pathways (dotted arrow), wherein direct interactions between Snapin and Epac2 may be important for insulin release. AC, adenylyl cyclase; Gs, stimulative regulatory G protein.
Paper: Achieving “PeaK-A” Insulin Secretion. Carmella Evans-Molina, et al. Diabetes. 2013 May;62(5):1389-1390. PMC3636640, F1
Pathway figure: Incretin-induced cAMP signaling in the pancreatic Beta-cell
